Caption: TDIF signaling pathway regulates vascular stem cell maintenance. TDIF is produced in phloem cells and secreted. TDIF is perceived by TDR in procambial cells, which both promotes procambial cell proliferation via central transcription factor WOX4 and inhibits xylem cell differentiation through activation of GSK3s and subsequent suppression of BES1. The two downstream pathways contribute to the maintenance of the procambial cell population.
Paper: Signaling, transcriptional regulation, and asynchronous pattern formation governing plant xylem development. Hiroo FUKUDA. Proc Jpn Acad Ser B Phys Biol Sci. 2016 Mar 11;92(3):98-107. PMC4925768, F2
Pathway figure: Signaling, transcriptional regulation, and asynchronous pattern formation governing plant xylem development
